Pathway figure: Ribosomal protein L9 is a potential therapeutic target for B-ALL through the activation of the p53 signaling pathway
Paper: Ribosomal protein L9 is a potential therapeutic target for B-ALL through the activation of the p53 signaling pathway. Xinxin Li, et al. Front Immunol. 2025;16(NA). PMC11983633, F6
Text mining of the figure suggests these Homo sapiens genes: RPL9, FTO, MICA, MICB

Caption: RPL9 is a potential therapeutic target for B-ALL by activating the p53 signaling pathway
